PHOSPHATIDYLINOSITOL PHOSPHATE METABOLISM in Cricetulus griseus
Subsystem of iCHOv1_DG44, a genome-scale metabolic model of Cricetulus griseus. It holds 24 reactions and 6 genes.
The model file names no subsystems; reactions are grouped by the subsystem or pathway that their identifiers have in BiGG, VMH, KEGG or MetaCyc, so a group may be only a fragment of its pathway.

1. Glycophosphatidylinositol (GPI) deacylase, endoplasmic reticulum
   (phosphoethanolaminyl-dimannosyl),(phosphoethanolaminyl)-mannosyl-glucosaminyl-acylphosphatidylinositol + H2O → Deacylated-(phosphoethanolaminyl-dimannosyl),(phosphoethanolaminyl)-mannosyl-glucosaminyl-acylphosphatidylinositol + H+ + Hexadecanoate (n-C16:0)  (endoplasmic reticulum)
   Genes: Pgap1
   MetaNetX MNXR100418

2. Glycophosphatidylinositol (GPI) deacylase, endoplasmic reticulum
   {[(Prot-PE-Man),(PE)-Man],[PE]}-Man-GlcN-acylPI + H2O → Deacylated-glycophosphatidylinositol (GPI)-anchored protein + H+ + Hexadecanoate (n-C16:0)  (endoplasmic reticulum)
   Genes: Pgap1
   MetaNetX MNXR100420

3. H2 phosphoethanolaminyl transferase, endoplasmic reticulum
   Mannosyl-glucosaminyl-acylphosphatidylinositiol (H2) + Phosphatidylethanolamine → Diglyceride + Phosphoethanolaminyl-mannosyl-glucosylaminyl-acylphosphatidylinositol (H5)  (endoplasmic reticulum)
   Genes: Pign
   MetaNetX MNXR100487

4. H3 phosphoethanolaminyl transferase, endoplasmic reticulum
   Dimannosyl-glucosaminyl-acylphosphatidylinositol (H3) + Phosphatidylethanolamine → Diglyceride + (mannosyl),(phosphoethanolaminyl)-mannosyl-glucosylaminyl-acylphosphatidylinositol (B)  (endoplasmic reticulum)
   Genes: Pign
   MetaNetX MNXR100497

5. H4 phosphoethanolaminyl transferase, endoplasmic reticulum
   Trimannosyl-glucosaminyl-acylphosphatidylinositol (H4) + Phosphatidylethanolamine → Diglyceride + Phosphoethanolaminyl-trimannosyl-glucosaminyl-acylphosphatidylinositol (H6')  (endoplasmic reticulum)
   Genes: Pigo and Pigf
   MetaNetX MNXR100502

6. H6' phosphoethanolaminyl transferase, endoplasmic reticulum
   Phosphoethanolaminyl-trimannosyl-glucosaminyl-acylphosphatidylinositol (H6') + Phosphatidylethanolamine → Diglyceride + (phosphoethanolaminyl-mannosyl),(phosphoethanolaminyl)-dimannosyl-glucosaminyl-acylphosphatidylinositol (H7')  (endoplasmic reticulum)
   Genes: Pigf
   MetaNetX MNXR100524

7. H7' phosphoethanolaminyl transferase, endoplasmic reticulum
   (phosphoethanolaminyl-mannosyl),(phosphoethanolaminyl)-dimannosyl-glucosaminyl-acylphosphatidylinositol (H7') + Phosphatidylethanolamine → Diglyceride + {[PE-Man-],[PE-]Man},{PE-}Man-GlcN-acylPI  (endoplasmic reticulum)
   Genes: Pign
   MetaNetX MNXR100533

8. H6' phosphoethanolaminyl transferase, endoplasmic reticulum
   Phosphoethanolaminyl-trimannosyl-glucosaminyl-acylphosphatidylinositol (H6') + Phosphatidylethanolamine → Diglyceride + (phosphoethanolaminyl-dimannosyl),(phosphoethanolaminyl)-mannosyl-glucosaminyl-acylphosphatidylinositol (H7)  (endoplasmic reticulum)
   Genes: Pign
   MetaNetX MNXR100526

9. H7 phosphoethanolaminyl transferase, endoplasmic reticulum
   (phosphoethanolaminyl-dimannosyl),(phosphoethanolaminyl)-mannosyl-glucosaminyl-acylphosphatidylinositol (H7) + Phosphatidylethanolamine → Diglyceride + {[PE-Man-],[PE-]Man},{PE-}Man-GlcN-acylPI  (endoplasmic reticulum)
   Genes: Pigf and Pigg
   MetaNetX MNXR100528

10. H4 phosphoethanolaminyl transferase, endoplasmic reticulum
   Trimannosyl-glucosaminyl-acylphosphatidylinositol (H4) + Phosphatidylethanolamine → Diglyceride + (dimannosyl),(phosphoethanolaminyl)-mannosyl-glucosylaminyl-acylphosphatidylinositol (H6)  (endoplasmic reticulum)
   Genes: Pign
   MetaNetX MNXR100504

11. H6 phosphoethanolaminyl transferase, endoplasmic reticulum
   (dimannosyl),(phosphoethanolaminyl)-mannosyl-glucosylaminyl-acylphosphatidylinositol (H6) + Phosphatidylethanolamine → Diglyceride + (phosphoethanolaminyl-dimannosyl),(phosphoethanolaminyl)-mannosyl-glucosaminyl-acylphosphatidylinositol (H7)  (endoplasmic reticulum)
   Genes: Pigo and Pigf
   MetaNetX MNXR100519

12. Phosphatidylinositol-3-phosphate 3-phosphatase, EC 3.1.3.67, 3.1.3.64
   H2O + 1-phosphatidyl-1D-myo-inositol 3-phosphate(3-) → 1-phosphatidyl-1D-myo-inositol(1-) + Phosphate  (cytosol)
   Genes: Mtmr3
   Rhea 12318, 12316; KEGG R03363; MetaNetX MNXR102705

13. Phosphatidylinositol-3,5-bisphosphate 3-phosphatase, EC 3.1.3.95
   H2O + 1-phosphatidyl-1D-myo-inositol 3,5-bisphosphate(5-) → 1-phosphatidyl-1D-myo-inositol 5-phosphate(3-) + Phosphate  (cytosol)
   Genes: Mtmr3
   Rhea 39022, 39019; KEGG R10928; MetaNetX MNXR102703

14. RE2974, EC 2.7.1.150
   ATP + 1-phosphatidyl-1D-myo-inositol 3-phosphate(3-) ⇌ ADP + H+ + 1-phosphatidyl-1D-myo-inositol 3,5-bisphosphate(5-)  (nucleus)
   Rhea 13611, 13610; KEGG R05802; MetaNetX MNXR102711

15. RE2973
   ATP + 1-phosphatidyl-1D-myo-inositol 5-phosphate(3-) ⇌ ADP + H+ + 1-phosphatidyl-1D-myo-inositol 3,5-bisphosphate(5-)  (nucleus)
   MetaNetX MNXR102817

16. RE1447, EC 3.1.3.78, 3.1.3.66
   H2O + Phosphatidylinositol 4,5-bisphosphate ⇌ 1-phosphatidyl-1D-myo-inositol 5-phosphate(3-) + Phosphate  (nucleus)
   Rhea 25676, 25674; KEGG R08981; MetaNetX MNXR102717

17. RE1448
   H2O + 1-phosphatidyl-1D-myo-inositol 5-phosphate(3-) → 1-phosphatidyl-1D-myo-inositol(1-) + Phosphate  (nucleus)
   Rhea 41148, 41147; MetaNetX MNXR103512

18. Phosphatidylinositol-4-phosphate 4-phosphatase, nuclear
   H2O + 1-phosphatidyl-1D-myo-inositol 4-phosphate(3-) → 1-phosphatidyl-1D-myo-inositol(1-) + Phosphate  (nucleus)
   MetaNetX MNXR102764

19. RE1957
   ATP + 1-phosphatidyl-1D-myo-inositol 3,5-bisphosphate(5-) → ADP + H+ + 1-phosphatidyl-1D-myo-inositol 3,4,5-trisphosphate(7-)  (endoplasmic reticulum)
   MetaNetX MNXR103589

20. RE3268
   H2O + 1-phosphatidyl-1D-myo-inositol 3,4,5-trisphosphate(7-) ⇌ 1-phosphatidyl-1D-myo-inositol 3,5-bisphosphate(5-) + Phosphate  (endoplasmic reticulum)
   Rhea 42379, 42377; MetaNetX MNXR103860

21. RE2972, EC 2.7.1.149
   ATP + 1-phosphatidyl-1D-myo-inositol 5-phosphate(3-) → ADP + H+ + Phosphatidylinositol 4,5-bisphosphate  (mitochondria)
   Rhea 12282, 12280; KEGG R05803; MetaNetX MNXR102819

22. RE1447, EC 3.1.3.78, 3.1.3.66
   H2O + Phosphatidylinositol 4,5-bisphosphate ⇌ 1-phosphatidyl-1D-myo-inositol 5-phosphate(3-) + Phosphate  (mitochondria)
   Rhea 25676, 25674; KEGG R08981; MetaNetX MNXR102717

23. RE1441, EC 2.7.1.150
   ATP + 1-phosphatidyl-1D-myo-inositol(1-) → ADP + H+ + 1-phosphatidyl-1D-myo-inositol 5-phosphate(3-)  (endoplasmic reticulum)
   Rhea 44681, 44683; KEGG R10951; MetaNetX MNXR102845

24. RE1448
   H2O + 1-phosphatidyl-1D-myo-inositol 5-phosphate(3-) → 1-phosphatidyl-1D-myo-inositol(1-) + Phosphate  (endoplasmic reticulum)
   Rhea 41148, 41147; MetaNetX MNXR103512

Genes: Pgap1, Pign, Pigo, Pigf, Pigg, Mtmr3